Dorsal/ventral pattern formation enabled by bmp7a Drer and regulation of developmental pigmentation enabled by bmp7b Drer
Organism: Danio rerio
Type: Gene Ontology causal activity model
Gene products: bmp7a, bmp7b

Activities:
1. activity of bmp7a [mutant phenotype: PMID 35372349]
   is causally upstream of or within dorsal/ventral pattern formation [mutant phenotype: PMID 35372349]
2. activity of bmp7b [mutant phenotype: PMID 35372349]
   is causally upstream of or within bone morphogenesis [mutant phenotype: PMID 35372349]
3. activity of bmp7b [mutant phenotype: PMID 35372349]
   is causally upstream of or within regulation of developmental pigmentation [mutant phenotype: PMID 35372349]
4. activity of bmp7b [mutant phenotype: PMID 35372349]
   is causally upstream of or within retinal pigment epithelium development [mutant phenotype: PMID 35372349]
5. activity of bmp7b [mutant phenotype: PMID 35372349]
   is causally upstream of or within iris morphogenesis [mutant phenotype: PMID 35372349]